CTSH (Homo sapiens): relations recorded in Comparative Toxicogenomics Database
Pathway Commons computed the links between genes from records about chemicals. Many just mean that two genes share a chemical or a treatment in the cited papers.

CTSH has its expression controlled by INS [PMID 28628672]; NOG [PMID 27188386]; TGFB1 [PMID 30165855].
CTSH is affected by 17beta-estradiol [PMID 16514628, 19167446, 20660070, 30165855, 32622090]; 3-isobutyl-1-methyl-7H-xanthine [PMID 28628672]; 4,4'-sulfonyldiphenol [PMID 28628672]; 5-aza-2'-deoxycytidine [PMID 17330099, 19194470]; 5-fluorouracil [PMID 15352031]; Arsenic Trioxide [PMID 15761015, 15894607]; Copper [PMID 30911355]; Delta(9)-tetrahydrocannabinol [PMID 29691375]; Lactic Acid [PMID 30851411]; N(alpha)-methyl-L-tryptophan [PMID 31054353]; N-nitrosodimethylamine [PMID 17547211]; Nicotine [PMID 23825647]; Resveratrol [PMID 19167446]; afimoxifene [PMID 16514628]; aldehyde [PMID 25014914]; all-trans-retinoic acid [PMID 15894607]; arsenite(3-) [PMID 23974009]; benzo[a]pyrene [PMID 27901495]; bexarotene [PMID 17178900]; bilirubin IXalpha [PMID 20196124]; bisphenol A [PMID 21786754, 28628672, 30903817]; butan-1-ol [PMID 29432896]; butanal [PMID 26079696]; carbamazepine [PMID 25979313]; chelator [PMID 30911355].
CTSH is affected by cisplatin [PMID 27392435]; copper(II) sulfate [PMID 19549813]; cosmetic [PMID 33325755]; coumestrol [PMID 19167446]; cyclophosphamide [PMID 17403535]; cyclosporin A [PMID 20106945, 27989131]; cytarabine [PMID 21198554]; dexamethasone [PMID 28628672]; dorsomorphin [PMID 27188386]; doxorubicin [PMID 29803840]; entinostat [PMID 27188386]; ethanol [PMID 29432896]; flame retardant [PMID 33325755]; fulvestrant [PMID 16514628]; glycidyl methacrylate [PMID 36641056]; indometacin [PMID 28628672]; lead(0) [PMID 19921347, 28903495]; paracetamol [PMID 22230336]; pentanal [PMID 26079696]; perfluorooctanoic acid [PMID 33325755]; phytoestrogen [PMID 33325755]; plasticiser [PMID 33325755]; progesterone [PMID 20660070]; propanal [PMID 26079696]; raloxifene hydrochloride [PMID 16514628].
CTSH is affected by sodium arsenate [PMID 12727804]; sodium arsenite [PMID 12727804, 37668303, 37682722]; sodium dichromate [PMID 17685462]; sodium dodecyl sulfate [PMID 31734321]; succimer [PMID 26378955]; sunitinib [PMID 31533062]; temozolomide [PMID 31758290]; triclosan [PMID 30510588]; tris(2-butoxyethyl) phosphate [PMID 29024780]; valproic acid [PMID 23179753, 24383497, 24935251, 25979313, 26272509, 27188386 and 1 more]; vorinostat [PMID 17330099].